(1R-(exo,exo))-3-(4-fluorophenyl)-8-methyl-8- azabicyclo(3.2.1)octane-2-carboxylic acid, methyl ester
Mus musculus, Comparative Toxicogenomics Database, MeSH C021279

Interactions in context:
- (1R-(exo,exo))-3-(4-fluorophenyl)-8-methyl-8- azabicyclo(3.2.1)octane-2-carboxylic acid, methyl ester inhibits the reaction [Methamphetamine results in decreased expression of ADCY3 mRNA] (PMID 11756511)
- (1R-(exo,exo))-3-(4-fluorophenyl)-8-methyl-8- azabicyclo(3.2.1)octane-2-carboxylic acid, methyl ester inhibits the reaction [Methamphetamine results in increased expression of COX1 mRNA] (PMID 11756511)
- (1R-(exo,exo))-3-(4-fluorophenyl)-8-methyl-8- azabicyclo(3.2.1)octane-2-carboxylic acid, methyl ester inhibits the reaction [Methamphetamine results in decreased expression of MAPT mRNA] (PMID 11756511)
- (1R-(exo,exo))-3-(4-fluorophenyl)-8-methyl-8- azabicyclo(3.2.1)octane-2-carboxylic acid, methyl ester inhibits the reaction [Methamphetamine results in decreased expression of ND2 mRNA] (PMID 11756511)
- (1R-(exo,exo))-3-(4-fluorophenyl)-8-methyl-8- azabicyclo(3.2.1)octane-2-carboxylic acid, methyl ester inhibits the reaction [Methamphetamine results in decreased expression of NDRG3 mRNA] (PMID 11756511)
- (1R-(exo,exo))-3-(4-fluorophenyl)-8-methyl-8- azabicyclo(3.2.1)octane-2-carboxylic acid, methyl ester inhibits the reaction [Methamphetamine results in decreased expression of NHERF1 mRNA] (PMID 11756511)
- (1R-(exo,exo))-3-(4-fluorophenyl)-8-methyl-8- azabicyclo(3.2.1)octane-2-carboxylic acid, methyl ester inhibits the reaction [Methamphetamine results in decreased expression of PGAM1 mRNA] (PMID 11756511)
- (1R-(exo,exo))-3-(4-fluorophenyl)-8-methyl-8- azabicyclo(3.2.1)octane-2-carboxylic acid, methyl ester inhibits the reaction [Methamphetamine results in decreased expression of SLC10A1 mRNA] (PMID 11756511)
